Organism: Homo sapiens
Source: DisGeNet, disease

Members (32):
ACVR1C, ANKK1, ATR, AURKC, BMP2K, CSF1R, DCLK3, DDR1, DDR2, EGFR, EPHA2, EPHA3, EPHA5, ERBB4, FGFR1, FGFR2, FYN, GUCY2F, IGF1R, KRAS, MAP2K4, MAP3K15, MAP4K3, MAST4, MYLK4, MYO18B, NOTCH1, PLK1, PRKDC, TRIM24, TTN, WNK3

Category: Squamous cell carcinoma of lung